Methylotrophic pathway of methanogenesis for M
Energy Conservation and Hydrogenase Function in Methanogenic Archaea, in Particular the Genus Methanosarcina. Thomas D. Mand, et al. Microbiol Mol Biol Rev. 2019 Dec;83(4):e00020-19. PMC6759668, F4

The methylotrophic pathway of methanogenesis for M. barkeri. In this pathway, methyl compounds undergo disproportionation, wherein the oxidation of one methyl group to CO2 provides the reducing equivalents for the reduction of three additional methyl groups to CH4. In the oxidation portion of the pathway, methyl groups are first transferred to coenzyme M by the sequential action of methyltransferases MT1 and MT2, and then transferred to tetrahydrosarcinapterin by the methyl-H4SPT:CoM methyltransferase. The methyl group is oxidized in two successive steps, first to methylene-H4SPT and then to methenyl-H4SPT, which produces two reducing equivalents in the form of reduced coenzyme F420. The third reducing equivalent comes from the oxidation of formyl-methanofuran, which produces CO2 and reduced ferredoxin. In the reduction portion of the pathway, methyl-CoM is reduced by coenzyme B, which forms CH4 and a disulfide of CoM and CoB. Regeneration of CoM and CoB requires reduction of the disulfide by the heterodisulfide reductase enzyme with electrons from reduced methanophenazine. The transfer of electrons from the oxidative to reductive portions of the pathway occurs via a hydrogen cycling mechanism in M. barkeri. In this mechanism, F420red and Fdred are oxidized by Frh and Ech, respectively, which forms H2 on the inside of the cell. The H2 then diffuses across the membrane to the Vht active site on the outside of the cell, where it is oxidized and electrons are passed to MP, thereby completing the cycle. The methyl compound R groups include –OH (methanol), –NH2 (methylamine), and –SH (methanethiol). Other examples of methyl compounds include dimethylamine, trimethylamine, and dimethyl sulfide.
